Anthocyanin biosynthesis pathway in pepper
VIGS approach reveals the modulation of anthocyanin biosynthetic genes by CaMYB in chili pepper leaves. Zhen Zhang, et al. Front Plant Sci. 2015;6:500. PMC4493389, F1

Anthocyanin biosynthesis pathway in pepper. Enzymes encoded by flavonoid early structural genes (EBGs) are underlined, and those boxed are encoded by flavonoid late structural genes (LBGs).

Candidate Homo sapiens genes, from OCR of the figure and alias matching: LYST
